Urea degradation in Burkholderia multivorans (strain ATCC 17616 / 249)

Class: Nitrogen metabolism

Sub-pathway: CO(2) and NH(3) from urea (urease route)
Step 1 of 1: Urease subunit gamma, gene ureA (Bmul_2488), UniProt A9AF70, EC 3.5.1.5
  urea + 2 H2O + H(+) = hydrogencarbonate + 2 NH4(+) [RHEA:20557]
  Location: Cytoplasm
  Evidence for the pathway: by sequence model
Step 1 of 1: Urease subunit beta, gene ureB (Bmul_2489), UniProt A9AF71, EC 3.5.1.5
  urea + 2 H2O + H(+) = hydrogencarbonate + 2 NH4(+) [RHEA:20557]
  Location: Cytoplasm
  Evidence for the pathway: by sequence model
Step 1 of 1: Urease subunit alpha, gene ureC (Bmul_2490), UniProt A9AF72, EC 3.5.1.5
  urea + 2 H2O + H(+) = hydrogencarbonate + 2 NH4(+) [RHEA:20557]
  Cofactors: Ni cation
  Location: Cytoplasm
  Evidence for the pathway: by sequence model
